Neural crest cell migration enabled by krt8 and krt18a.1 Drer
GO-CAM causal activity model. Organism: Danio rerio.
Gene products: krt18a.1, krt8

Activities:
1. activity of krt8 [PMID 39273043]
   is causally upstream of or within neural crest cell migration [PMID 39273043]

2. activity of krt18a.1 [PMID 39273043]
   is causally upstream of or within neural crest cell migration [PMID 39273043]

3. activity of krt8 [PMID 39273043]
   is causally upstream of or within camera-type eye development [PMID 39273043]

4. activity of krt18a.1 [PMID 39273043]
   is causally upstream of or within camera-type eye development [PMID 39273043]